MNXR117234: reaction in the MetaNetX namespace

Reaction: 4alpha-carboxy-ergosta-7,24(24(1))-dien-3beta-ol (MNXM10249) + 2 an oxidized b-type cytochrome (MNXM726594) + H2O (WATER) = 4alpha-formyl-ergosta-7,24(24(1))-dien-3beta-ol (MNXM10256) + 2 a reduced b-type cytochrome (MNXM726611) + O2 (MNXM735438)
Not balanced or not checked.
Compounds:
- 4alpha-carboxy-ergosta-7,24(24(1))-dien-3beta-ol (MNXM10249; chebi:142850), C29H45O3, charge -1, SMILES C=C(CC[C@@H](C)[C@H]1CC[C@H]2C3=CC[C@H]4[C@H](C(=O)[O-])[C@@H](O)CC[C@]4(C)[C@H]3CC[C@]12C)C(C)C
- an oxidized b-type cytochrome (MNXM726594; metacycM:Cytochromes-B-Oxidized), C34H30FeN4O4*, charge -1, SMILES [*][Fe-]123N4C5=CC6=[N+]1C(=CC1=C(C=C)C(C)=C(C=C7C(C)=C(CCC(=O)[O-])C(=[N+]72)C=C4C(CCC(=O)[O-])=C5C)N13)C(C)=C6C=C
- H2O (WATER; mnx:WATER), H2O, charge 0, SMILES [H]O[H]
- 4alpha-formyl-ergosta-7,24(24(1))-dien-3beta-ol (MNXM10256; chebi:142849), C29H46O2, charge 0, SMILES C=C(CC[C@@H](C)[C@H]1CC[C@H]2C3=CC[C@H]4[C@H](C=O)[C@@H](O)CC[C@]4(C)[C@H]3CC[C@]12C)C(C)C
- a reduced b-type cytochrome (MNXM726611; metacycM:Cytochromes-B-Reduced), C34H30FeN4O4*, charge -2, SMILES [*][Fe-2]123N4C5=CC6=[N+]1C(=CC1=C(C=C)C(C)=C(C=C7C(C)=C(CCC(=O)[O-])C(=[N+]72)C=C4C(CCC(=O)[O-])=C5C)N13)C(C)=C6C=C
- O2 (MNXM735438; chebi:15379), O2, charge 0, SMILES O=O

The same reaction in each source database:
- MetaCyc RXN-11932: 4alpha-formyl-ergosta-7,24(241)-dien-3beta-ol + dioxygen + 2 a ferrocytochrome b5 + H+ => 4alpha-carboxy-ergosta-7,24(241)-dien-3beta-ol + 2 a ferricytochrome b5 + H2O
